Reaction: 2 Deisopropylatrazine + Oxygen <=> 2 Deisopropyldeethylatrazine + 2 Acetaldehyde
KEGG reaction R05567

Equation:
2 Deisopropylatrazine + Oxygen <=> 2 Deisopropyldeethylatrazine + 2 Acetaldehyde

Compounds:
Oxygen (C00007, O2)
Acetaldehyde (C00084, C2H4O)
Deisopropylatrazine (C06556, C5H8ClN5)
Deisopropyldeethylatrazine (C06560, C3H4ClN5)

Substrate-product pairs:
Deisopropylatrazine / Deisopropyldeethylatrazine (RC00121)
Acetaldehyde / Deisopropylatrazine (RC01426)

Pathways:
Atrazine degradation (map00791)
Microbial metabolism in diverse environments (map01120)

Enzymes:
(EC 1.14.15.-)

Comment:
Deisopropylatrazine monooxygenase
